Reaction: 5,6,7,8-tetrahydropterin-6-carboxylate (CHEBI:61032) + hydron (CHEBI:15378) => 7-carboxylato-7-deazaguanine (CHEBI:61036) + ammonium (CHEBI:28938)

Catalytic residues:
- Cys49 (Cys49 in PDB 4njk chain A, CATH 3.20.20.70): metal ligand
- Asp50 (Asp50 in PDB 4njk chain A, CATH 3.20.20.70): activator
- Phe25 (Phe25 in PDB 4njk chain A, CATH 3.20.20.70): electrostatic stabiliser
- Thr51 (Thr51 in PDB 4njk chain A, CATH 3.20.20.70): metal ligand
- Cys31 (Cys31 in PDB 4njk chain A, CATH 3.20.20.70): metal ligand
- Cys46 (Cys46 in PDB 4njk chain A, CATH 3.20.20.70): metal ligand
- Glu116 (Glu116 in PDB 4njk chain A, CATH 3.20.20.70): proton acceptor, proton donor
- His204 (His204 in PDB 4njk chain A, CATH 3.20.20.70): electrostatic stabiliser

Mechanism proposal 1 (rating 3 of 3): The C5′ of the dA moiety of AdoMet is close (3.9 Å) to the substrate C6, which is poised to abstract the C6 hydrogen after reductive cleavage of AdoMet. Mg(II) may facilitate this H-atom abstraction through its interaction with both the carbonyl and carboxylate moieties of the substrate. After substrate radical formation, a number of routes are possible to generate the five-membered pyrrole ring, all of which are reminiscent of group migration reactions that are catalysed by adenosylcobalamin-dependent and AdoMet radical mutases. By analogy to lysine aminomutases, one may envision a migration through an azocyclopropyl radical intermediate that is stabilised by resonance. Alternatively, the rearrangement may proceed by ring opening followed by a 5-exo-trig ring closure, resulting in the pyrroline ring. Next, the amino-centred radical would re-abstract a hydrogen atom from dA-H to reform AdoMet for use in a subsequent catalytic cycle, forming a gem-amino carboxylate pyrrole-like ring. The next step, elimination of the amino group must be enzyme catalysed based on the stereoselective loss of deuterium from the substrate C7 position. Here, enzyme-bound Mg(II) could act as a Lewis acid; alternatively, the protein C-terminal carboxylic acid group could promote the reaction through its interaction with the six-membered ring of substrate. Subsequent deprotonation of the pro-R C8 proton of either intermediate would lead to the final aromatised product.
Step 1. Activation step in which the 5'C-S bond in SAM is reductively cleaved via the iron-sulfur cluster (which has been reduced by a single electron from an external protein source), generating the catalytic 5'-deoxyadenosyl radical.
Step 2. The 5--deoxyandenosyl radical abstracts a hydrogen atom from the substrate.
Step 3. The radical intermediate undergoes intramolecular rearrangement.
Step 4. A second intramolecular rearrangement occurs.
Step 5. The amine radical of the intermediate abstracts a hydrogen from the 5'-adenosine group.
Step 6. The intermediate undergoes a double bond rearrangement to form the reactive intermediate for the ammonia elimination.
Step 7. The oxyanion collapses to eliminate ammonia with concomitant deprotonation of one of the water ligands of the magnesium ion.
Step 8. Another double bond rearrangement occurs to set up the next step.
Step 9. Glu116 abstracts a proton from the intermediate to generate the final product.
Step 10. The enzyme active site is regenerated. The SAM cofactor is reformed and Glu116 donates its proton to a water molecule in an inferred return step.
Chemical components: cyclisation, native state of cofactor regenerated, inferred reaction step, overall product formed, native state of enzyme regenerated, intramolecular rearrangement, electron transfer, homolysis, cofactor used, decyclisation, hydrogen transfer, intramolecular homolytic elimination, intermediate formation, proton transfer
References: (PMID:24362703); (PMID:26643180); (PMID:27859789); (PMID:28045519)

The enzyme is 7-carboxy-7-deazaguanine synthase (EC 4.3.99.3), M-CSA entry 943. Reference protein: queE (A0A0H3KB22) of Burkholderia multivorans (strain ATCC 17616 / 249).
This enzyme is involved in the pathway of 7-cyano-7-deazaquanine (preQ0) biosynthesis and catalyses the complex heterocyclic radical-mediated conversion of 6-carboxy-5,6,7,8-tetrahydropterin (CPH4) to 7- carboxy-7-deazaguanine (CDG). Although this step is common to the biosynthetic pathways of all 7-deazapurine-containing compounds the radical SAM enzyme QueE itself is quite variable. This entry represents a variant form in which the three-Cys motif that binds the signature 4Fe-4S cluster takes the form Cx14CxxC, as in Burkholderia multivorans ATCC 17616. The 3D structure of this form has been solved and the mechanism of other QueE proteins is thought to be broadly similar to the one proposed here.
